tartrolon D, tartrolon F, tartrolon G biosynthetic gene cluster from Gynuella sunshinyii YC6258 (MIBiG BGC0001836)

Organism: Gynuella sunshinyii YC6258 (NCBI taxon 1445510)
Biosynthetic class: PKS, Trans-AT type I
Locus: BK010667.1, positions 3696140-3777880
Annotation: completeness complete, quality questionable.

Compounds
- tartrolon D: C44H68O14, 820.4609 Da; SMILES C[C@H]1[C@@]2(O)O[C@H](CC(C[C@H](CC/C=C/C=C\CC[C@H](C)OC(C([C@@]3(O)[C@H](C)CC[C@@H](CC(C[C@H](CC/C=C/C=C\CC[C@H](C)OC(C2O)=O)O)=O)O3)O)=O)O)=O)CC1; bioactivity: antibacterial; structure evidence: NMR; Mass spectrometry
- tartrolon F: C44H70O14, 822.4766 Da; SMILES C[C@H]1[C@@]2(O)O[C@H](CC(C[C@H](CC/C=C/C=C\CC[C@H](C)OC(C([C@@]3(O)[C@H](C)CC[C@@H](CC(C[C@H](CC/C=C/C=C\CC[C@H](C)OC(C2O)=O)O)O)O3)O)=O)O)=O)CC1; bioactivity: antibacterial; structure evidence: NMR; Mass spectrometry
- tartrolon G: C44H72O14, 824.4922 Da; SMILES C[C@H]1[C@@]2(O)O[C@H](CC(O)C[C@H](CC/C=C/C=C\CC[C@H](C)OC(C([C@@]3(O)[C@H](C)CC[C@@H](CC(C[C@H](CC/C=C/C=C\CC[C@H](C)OC(C2O)=O)O)O)O3)O)=O)O)CC1; bioactivity: antibacterial; structure evidence: NMR; Mass spectrometry

Genes, in cluster order
- DAC80069.1: dioxygenase. predicted role: biosynthetic, additional
- tarT (DAC80068.1): hypothetical protein
- tarS (DAC80067.1): hypothetical protein
- tarR (DAC80066.1): ABC transporter ATP-binding protein. predicted role: transport
- tarH (DAC80065.1): thioesterase. predicted role: biosynthetic, additional; domain order Thioesterase
- tarG (DAC80064.1): flavin-dependent oxidoreductase. predicted role: other
- tarF (DAC80063.1): PKS. predicted role: biosynthetic; domain order PKS_KR - ACP - PKS_KS(Trans-AT-KS) - PKS_DHt - PKS_DH2 - PKS_KR - cMT - PP-binding - PKS_KS(Trans-AT-KS) - PKS_DHt - PP-binding - PKS_KS(Trans-AT-KS) - Trans-AT_docking - PP-binding
- tarE (DAC80062.1): PKS. predicted role: biosynthetic; domain order PKS_DH2 - ACP - PKS_KS(Trans-AT-KS) - PKS_DHt - PKS_DH2 - PKS_KR - PP-binding - PKS_KS(Trans-AT-KS) - ACP - PKS_KS(Hybrid-KS) - PKS_KR - PP-binding - PKS_KS(Trans-AT-KS) - PKS_PP - PKS_KS(Trans-AT-KS)
- tarD (DAC80061.1): PKS. predicted role: biosynthetic; domain order FkbH - PP-binding - PKS_KS(Trans-AT-KS) - Trans-AT_docking - PKS_DH2 - PKS_KR - PKS_PP - PKS_KS(Trans-AT-KS) - PKS_DHt - PKS_KR - PP-binding - PKS_KS(Trans-AT-KS)
- DAC80060.1: hypothetical protein
- tarB (DAC80059.1): acyl transferase. predicted role: biosynthetic; domain order PKS_AT
- DAC80058.1: cyclic di-GMP phosphodiesterase
- tarO (DAC80057.1): thymidine kinase
- tarM (DAC80056.1): peptidase M16. predicted role: biosynthetic, additional; domains Peptidase_M16, Peptidase_M16_C
- tarL (DAC80055.1): enoyl-CoA hydratase. predicted role: biosynthetic, additional; domain order ECH
- tarK (DAC80054.1): TetR/AcrR family transcriptional regulator. predicted role: regulatory

References: PMID 23288898, PMID 31308532